HDX: innate immunity interactions
Curated in InnateDB. Organism: Homo sapiens.

HDX interacts with YWHAE (physical association). anti tag coimmunoprecipitation, epithelial cell, embryonic kidney cell line, PMID 20462248; affinity chromatography technology, PMID 20462248